catechol degradation I (meta-cleavage pathway)

Source: MetaCyc pathway diagram

Identifier: PWY-5415

Processes:
1. catechol + O2 => H+ + HMS
   catalysed by: XylE; pyrogallol dioxygenase / catechol dioxygenase; catechol 2,3-dioxygenase
2. H2O + HMS => formate + (2Z)-2-hydroxypenta-2,4-dienoate + H+
   catalysed by: XylF
3. H2O + (2Z)-2-hydroxypenta-2,4-dienoate => (S)-4-hydroxy-2-oxopentanoate
   catalysed by: AhdF (needs or is activated by Mg2+) (inhibited by Hg2+); CnbE; TodG; XylJ; MhpD (needs or is activated by Mn2+) (inhibited by oxalate); 2-oxopent-4-enoate hydratase
4. (S)-4-hydroxy-2-oxopentanoate <=> pyruvate + acetaldehyde
   catalysed by: DmpG (needs or is activated by Mn2+) (inhibited by Zn2+, NADH); MhpE; CmtG; 4-hydroxy-2-oxovalerate aldolase; TodH; XylK
5. acetaldehyde + coenzyme A + NAD+ <=> acetyl-CoA + H+ + NADH
   catalysed by: aldehyde dehydrogenase; 133318 [chloroplast]; CmtH; AdhE (needs or is activated by NAD+, a thiol, 3-pyridinecarboxaldehyde adenine dinucleotide, Fe2+) (inhibited by AMP, ADP-D-ribose, guaiacol, benzaldehyde); TodI; AdhE; MhpF; acetaldehyde dehydrogenase; DmpF; EutE
